Other reactions (part 5 of 10)

ModelSEED model template for Gram-negative bacteria, version 7. Each reaction is followed by the functional roles that bring it into a model.

Pyruvate + Aminomalonate <=> L-Alanine + Oxomalonate (rxn02127; conditional)
H2O + H+ + Sepiapterin <=> NH3 + Xanthopterin-B2 (rxn02131; conditional)
FAD + H+ + Sphinganine <=> Sphingoid + FADH2 (rxn02135; conditional)
Pyruvate + D-Methionine <=> L-Alanine + 4-methylthio 2-oxobutyrate (rxn02153; conditional)
D-Arabinonate <=> H2O + 2-Dehydro-3-deoxy-D-xylonate (rxn02172; conditional)
NAD + Pregnan-21-ol <=> NADH + H+ + Pregnan-21-al (rxn02179; conditional)
NADPH + H+ + Pregnan-21-al <=> NADP + Pregnan-21-ol (rxn02180; conditional)
2-Oxoglutarate + L-Norleucine <=> L-Glutamate + 2-Oxohexanoate (rxn02188; conditional)
  requires: 2-aminohexanoate transaminase (EC 2.6.1.67)
Acetyl-CoA + Gentamicin C1a => CoA + H+ + N2'-Acetylgentamicin C1a (rxn02191; conditional)
Acetyl-CoA + Chloramphenicol => CoA + Chloramphenicol 3-acetate (rxn02199; conditional)
Isonocardicin A <=> Nocardicin A (rxn02206; conditional)
NAD + (R)-1,2-Propanediol <=> NADH + H+ + D-Lactaldehyde (rxn02209; conditional)
  requires: Lactaldehyde reductase (EC 1.1.1.77)
2-Dehydro-3-deoxy-D-fuconate <=> Pyruvate + D-Lactaldehyde (rxn02210; conditional)
NAD + GSH + D-Lactaldehyde <=> NADH + H+ + (R)-S-Lactoylglutathione (rxn02211; gapfilling)
UDP-glucose + H+ + Indoleacetate <=> UDP + Indole-3-acetyl-beta-1-D-glucose (rxn02220; conditional)
ATP + L-Lysine + Indoleacetate => ADP + Phosphate + H+ + N6-[(Indol-3-yl)acetyl]-L-lysine (rxn02221; conditional)
Uracil + O-Acetyl-L-serine <=> Acetate + H+ + Willardiine (rxn02245; conditional)
3-phosphoadenylylsulfate + Renilla luciferin <=> Adenosine 3-5-bisphosphate + H+ + Luciferyl sulfate (rxn02249; conditional)
Dihydrolipoamide + 2-Methylbutyryl-CoA <=> CoA + S-(2-Methylbutanoyl)-dihydrolipoamide (rxn02271; gapfilling)
H2O + O2 + 2,5-Dihydroxypyridine => Formate + 2 H+ + Maleamate (rxn02293; conditional)
2-Oxoglutarate + L-Diiodotyrosine <=> L-Glutamate + 3,5-Diiodo-4-hydroxyphenylpyruvate (rxn02294; conditional)
H2O + N2,6-Disulfo-D-glucosamine <=> Sulfate + H+ + N-Sulfo-D-glucosamine (rxn02301; conditional)
2-Oxoglutarate + (S)-3-Hydroxybutanoate <=> Acetoacetate + (R)-2-Hydroxyglutarate (rxn02306; conditional)
O2 + Pyrogallol => 2 H+ + 4-Oxalocrotonate (rxn02323; conditional)
2-Oxoglutarate + Ornithine <=> L-Glutamate + 2-Oxo-5-aminovalerate (rxn02325; conditional)
ATP + Nucleoside 5'-phosphate => AMP + H+ + 5'-Phosphonucleoside 3'-diphosphate (rxn02333; conditional)
UDP-glucose + H+ + Flavonol <=> UDP + Flavonol 3-O-D-glucoside (rxn02340; conditional)
1,3-Propanediamine + S-Adenosylmethioninamine <=> H+ + 5-Methylthioadenosine + Bis(3-aminopropyl)amine (rxn02343; conditional)
UDP-glucose + H+ + Gallate <=> UDP + beta-Glucogallin (rxn02361; conditional)
GTP + alpha-D-Hexose 1-phosphate => PPi + H+ + GDPhexose (rxn02378; conditional)
alpha-D-Hexose 1-phosphate <=> alpha-D-Hexose 6-phosphate (rxn02379; conditional)
NADPH + O2 + H+ + 17alpha-Hydroxyprogesterone => H2O + NADP + 21-Deoxycortisol (rxn02387; gapfilling)
NAD + (R)-3-(4-Hydroxyphenyl)lactate <=> NADH + H+ + p-hydroxyphenylpyruvate (rxn02393; conditional)
NADP + (R)-3-(4-Hydroxyphenyl)lactate <=> NADPH + H+ + p-hydroxyphenylpyruvate (rxn02395; conditional)
N,N-Dimethylaniline N-oxide <=> Formaldehyde + N-Methylaniline (rxn02399; conditional)
H2O + 3-Hydroxyisobutyryl-CoA => CoA + 2 H+ + 3-Hydroxyisobutyrate (rxn02406; conditional)
4-(2-Aminophenyl)-2,4-dioxobutanoate <=> H2O + H+ + Kynurenate (rxn02467; gapfilling)
H2O + trans-2'-Carboxybenzalpyruvate <=> Pyruvate + o-Formylbenzoic acid (rxn02481; conditional)
H2O + GA2 <=> N-Acetyl-D-chondrosamine + LacCer (rxn02495; conditional)
H2O + NAD + 3alpha,7alpha,12alpha-Trihydroxy-5beta-cholestan-26-al <=> NADH + 2 H+ + 3alpha,7alpha,12alpha-Trihydroxy-5beta-cholestanate (rxn02505; conditional)
Oxidized dithiothreitol + 3-Hydroxy-vitamin K <=> Dithiothreitol + Vitamin K1 oxide (rxn02510; conditional)
H2O + Bromochloromethane <=> Formaldehyde + 2 H+ + Cl- + HBr (rxn02515; conditional)
H+ + Propynoate + PQQH2 <=> H2O + Pyrroloquinoline-quinone + 2-Propyn-1-al (rxn02520; conditional)
O2 + Gallate => H2O + H+ + 2-Pyrone-4,6-dicarboxylate (rxn02532; conditional)
O2 + Gallate => 2 H+ + 4-Carboxy-2-hydroxyhexa-2,4-dienedioate (rxn02533; conditional)
Methanol + Gallate <=> H2O + 3-O-Methylgallate (rxn02534; gapfilling)
H+ + 6-Methylsalicylate => CO2 + m-Cresol (rxn02546; conditional)
NADPH + O2 + H+ + p-Cresol => H2O + NADP + 3-Methylcatechol (rxn02547; gapfilling)
O-Acetyl-L-serine + Selenide <=> Acetate + H+ + Selenocysteine (rxn02571; conditional)
Acetyl-CoA + Imidazole => CoA + N-Acetylimidazole (rxn02585; conditional)
S-Adenosyl-L-methionine + Licodione <=> S-Adenosyl-homocysteine + H+ + 2'-O-Methyllicodione (rxn02587; conditional)
H2O + Testololactone <=> H+ + Testolate (rxn02603; conditional)
Acetyl-CoA + Cysteamine => CoA + S-Acetylthioethanolamine (rxn02607; conditional)
3-phosphoadenylylsulfate + Psychosine <=> Adenosine 3-5-bisphosphate + H+ + Psychosine sulfate (rxn02628; conditional)
H2O + Triacetate lactone <=> Triacetate (rxn02630; conditional)
2 S-Adenosyl-L-methionine + Desmosterol <=> 2 S-Adenosyl-homocysteine + 2 H+ + Stigmasterol (rxn02644; gapfilling)
Feruloyl-CoA + Mucic acid => CoA + O-Feruloylgalactarate (rxn02646; conditional)
PPi + H+ + Trichodiene <=> NPP (rxn02658; gapfilling)
H+ + L-2-Amino-acetoacetate => CO2 + Aminoacetone (rxn02666; spontaneous)
  requires: NADP-dependent 3-hydroxy acid dehydrogenase YdfG (EC 1.1.1.381)
Carnitine + Octanoyl-CoA => CoA + L-Octanoylcarnitine (rxn02681; conditional)
Acetone + Pyruvate oxime <=> Pyruvate + Acetoxime (rxn02691; conditional)
H2O + 2 NAD + dTDP-galactose <=> 2 NADH + 3 H+ + dTDP-D-galacturonate (rxn02708; conditional)
Gluconolactone + Sinapoyl-CoA => CoA + O-Sinapoylglucarolactone (rxn02723; conditional)
UDP-glucosamine <=> UDP-galactosamine (rxn02737; conditional)
  requires: UDP-glucosamine 4-epimerase (EC 5.1.3.16)
Acetyl-CoA + H+ + Glutaconic acid <=> Acetate + Glutaconyl-1-CoA (rxn02740; conditional)
H2O + O2 + N1-Acetylspermine => H2O2 + N1-Acetylspermidine + 3-Aminopropanal (rxn02752; conditional)
3-phosphoadenylylsulfate + Phenolic steroid <=> Adenosine 3-5-bisphosphate + H+ + Steroid O-sulfate (rxn02773; conditional)
2-Oxoglutarate + T3 <=> L-Glutamate + 3,5,3'-Triiodothyropyruvate (rxn02778; conditional)
NADH + O2 + H+ + 2-Biphenylol => H2O + NAD + 3-Phenylcatechol (rxn02786; conditional)
FADH2 + Chenodiol <=> H2O + FAD + H+ + Lithocholate (rxn02797; conditional)
3-phosphoadenylylsulfate + Taurolithocholate <=> Adenosine 3-5-bisphosphate + H+ + Taurolithocholate sulfate (rxn02801; conditional)
Palmitoyl-CoA + Mucus glycoprotein => CoA + O-Palmitoylglycoprotein (rxn02824; conditional)
Acetyl-CoA + N-Hydroxyarylamine => CoA + N-Acetoxyarylamine (rxn02825; conditional)
2-Oxoglutarate + 6-Acetamido-3-aminohexanoate <=> L-Glutamate + 6-Acetamido-3-oxohexanoate (rxn02829; conditional)
O2 + 2-Dehydro-D-glucose => H2O2 + 2-Dehydro-D-glucono-1,5-lactone (rxn02841; gapfilling)
Acetyl-CoA + H+ + 5-Hydroxypentanoate <=> Acetate + 5-Hydroxypentanoyl-CoA (rxn02848; conditional)
FAD + H+ + 3-Dehydrosphinganine <=> FADH2 + 3-Ketosphingosine (rxn02863; gapfilling)
Dihydrolipoamide + Isovaleryl-CoA <=> CoA + S-(3-Methylbutanoyl)-dihydrolipoamide (rxn02867; gapfilling)
H2O + 2-Oxohept-3-enedioate <=> 4-Hydroxy-2-ketopimelate (rxn02882; conditional)
NAD + Lithocholate <=> NADH + H+ + 3-Oxo-5beta-cholanate (rxn02890; conditional)
Homocysteine + Dimethylsulfonioacetate <=> L-Methionine + H+ + S-Methylthioglycolate (rxn02901; conditional)
DOC <=> 20-Hydroxy-3-oxopregn-4-en-21-al (rxn02907; conditional)
UDP-glucose + Glycoprotein D-mannose <=> H+ + UMP + Glycoprotein 6-(D-glucose-1-phospho)-D-mannose (rxn02918; conditional)
H2O + Glycoprotein 6-(D-glucose-1-phospho)-D-mannose <=> H+ + Glucose-1-phosphate + Glycoprotein D-mannose (rxn02919; conditional)
N-Acetyl-D-chondrosamine + Trihexosylceramide <=> H2O + Globoside (rxn02922; conditional)
Oxalyl-CoA + L-2,3-Diaminopropionate => CoA + H+ + N3-Oxalyl-L-2,3-diaminopropanoate (rxn02940; conditional)
3-phosphoadenylylsulfate + L-Tyrosine methyl ester <=> Adenosine 3-5-bisphosphate + H+ + L-Tyrosine methyl ester 4-sulfate (rxn02941; conditional)
2-Oxoglutarate + D-4-Hydroxyphenylglycine <=> L-Glutamate + 4-Hydroxybenzoylformate (rxn02956; conditional)
ATP + Deoxy-5-methylcytidylate => ADP + 5-Methyldeoxycytidine diphosphate (rxn02957; conditional)
NADPH + O2 + H+ + (Z)-4-Hydroxyphenylacetaldehyde-oxime => 2 H2O + NADP + 4-Hydroxymandelonitrile (rxn02998; conditional)
L-Inositol + Indole-3-acetyl-beta-1-D-glucoside <=> D-Glucose + Indole-3-acetyl-myo-inositol (rxn03009; conditional)
UDP-galactose + Indole-3-acetyl-myo-inositol <=> UDP + 5-O-(Indol-3-ylacetyl-myo-inositol) D-galactoside (rxn03010; conditional)
UDP-L-arabinose + Indole-3-acetyl-myo-inositol <=> UDP + Indol-3-ylacetyl-myo-inositol L-arabinoside (rxn03011; conditional)
2-Oxoglutarate + S-(4-Bromophenyl)-L-cysteine <=> L-Glutamate + S-(4-Bromophenyl)-mercaptopyruvate (rxn03013; conditional)
Malonyl-CoA + Flavonol 3-O-D-glucoside => CoA + Flavonol 3-O-(6-O-malonyl-beta-D-glucoside) (rxn03027; conditional)
2-Oxoglutarate + dTDP-4-amino-4,6-dideoxy-D-galactose <=> L-Glutamate + dTDP-4-oxo-6-deoxy-D-glucose (rxn03066; conditional)
  requires: dTDP-4-amino-4,6-dideoxygalactose transaminase (EC 2.6.1.59)
3-phosphoadenylylsulfate + UDP-N-acetyl-D-galactosamine 4-sulfate <=> Adenosine 3-5-bisphosphate + H+ + UDP-N-acetyl-D-galactosamine 4,6-bissulfate (rxn03088; conditional)
4-Carboxy-2-oxo-3-hexenedioate <=> 4-Carboxy-2-hydroxyhexa-2,4-dienedioate (rxn03092; conditional)
NAD + 3beta-Hydroxy-4beta-methyl-5alpha-cholest-7-ene-4alpha-carboxylate => NADH + CO2 + 4alpha-Methyl-5alpha-cholest-7-en-3-one (rxn03093; conditional)
UDP-galactose + N-Acetyl-beta-D-glucosaminyl-glycopeptide <=> UDP + beta-D-Galactosyl-1,4-N-acetyl-beta-D-glucosaminylglycopeptide (rxn03100; conditional)
beta-Glucogallin + 1,2,3,6-Tetrakis-O-galloyl-beta-D-glucose <=> D-Glucose + H+ + Pentagalloyl-beta-D-glucose (rxn03101; conditional)
H2O + NAD + 3alpha,7alpha-Dihydroxy-5beta-cholestan-26-al <=> NADH + 2 H+ + 3alpha,7alpha-Dihydroxy-5beta-cholestanate (rxn03106; conditional)
ATP + CoA + 3alpha,7alpha-Dihydroxy-5beta-cholestanate => PPi + AMP + 3alpha,7alpha-Dihydroxy-5beta-cholestanoyl-CoA (rxn03107; conditional)
O2 + Methane + MPTP => Methanol + 1-Methyl-4-phenyl-1,2,3,6-tetrahydropyridine N-oxide (rxn03117; gapfilling)
UDP-galactose + N-Acetyllactosamine <=> UDP + alpha-D-Galactosyl-1,3-beta-D-galactosyl-1,4-N-acetyl-D-glucosamine (rxn03123; conditional)
FAD + H+ + 3alpha,7alpha-Dihydroxy-5beta-cholestanoyl-CoA <=> FADH2 + 3alpha,7alpha-Dihydroxy-5beta-cholest-24-enoyl-CoA (rxn03129; conditional)
GDP-L-fucose + 1,3-beta-D-Galactosyl-N-acetyl-D-glucosaminyl-R <=> GDP + 1,3-beta-D-Galactosyl-(alpha-1,4-L-fucosyl)-N-acetyl-D-glucosaminyl- R (rxn03132; conditional)
NAD + (5Z)-(15S)-11alpha-Hydroxy-9,15-dioxoprostanoate <=> NADH + H+ + (5Z,13E)-11alpha-Hydroxy-9,15-dioxoprost-13-enoate (rxn03133; conditional)
NADP + (5Z)-(15S)-11alpha-Hydroxy-9,15-dioxoprostanoate <=> NADPH + H+ + (5Z,13E)-11alpha-Hydroxy-9,15-dioxoprost-13-enoate (rxn03134; conditional)
ATP + CoA + 3alpha,7alpha,12alpha-Trihydroxy-5beta-cholestanate => PPi + AMP + 3alpha,7alpha,12alpha-Trihydroxy-5beta-cholestanoyl-CoA (rxn03145; conditional)
FAD + H+ + 3alpha,7alpha,12alpha-Trihydroxy-5beta-cholestanoyl-CoA <=> FADH2 + 3alpha,7alpha,12alpha-Trihydroxy-5beta-cholest-24-enoyl-CoA (rxn03148; conditional)
UDP-galactose + beta-D-Galactosyl-beta-1,4-N-acetyl-D-glucosaminylglycopeptide <=> UDP + alpha-D-Galactosyl-1,3-D-galactosylbeta-1,4-N-acetyglucosaminyl- glycopeptide (rxn03158; gapfilling)
UDP-galactose + Ceramidetrihexoside <=> UDP + Lc4Cer (rxn03162; conditional)
CMP-N-acetylneuraminate + alpha-N-Acetylneuraminyl-2,3-beta-D-galactosyl-1,3-N-acetyl-D- galactosaminyl-R <=> CMP + H+ + alpha-N-Acetylneuraminyl-2,3-beta-D-galactose-1,3-(alpha-N- acetylneuraminyl-2,6)-N-acetyl-D-galactosaminyl-R (rxn03170; conditional)
CMP-N-acetylneuraminate + GD1a <=> CMP + H+ + GT1b (rxn03185; conditional)
UDP-N-acetylglucosamine + 6-(2-[N-Acetyl-beta-D-glucosaminyl]-alpha-D-mannosyl)-beta-D- mannosyl-R <=> UDP + 6-(2,6-Bis[N-acetyl-beta-D-glucosaminyl]-alpha-D-mannosyl)-beta-D- mannosyl-R (rxn03187; conditional)
2 H+ + 3 Malonyl-CoA + 3-Hydroxybenzoyl-CoA => 4 CoA + 3 CO2 + 2,3',4,6-Tetrahydroxybenzophenone (rxn03223; conditional)
S-Adenosyl-L-methionine + 6-O-Methylnorlaudanosoline <=> S-Adenosyl-homocysteine + H+ + Nororientaline (rxn03227; conditional)
L-Lysine 1,6-lactam <=> D-2-Amino-hexano-6-lactam (rxn03238; conditional)
H2O + 3-Ketolactose <=> beta-D-Glucose + 3-Keto-beta-D-galactose (rxn03273; conditional)
H2O + Cholesterol-5beta,6beta-epoxide <=> 3beta,5alpha,6beta-Cholestanetriol (rxn03278; conditional)
H2O + Cholesterol-5alpha,6beta-epoxide <=> 3beta,5alpha,6beta-Cholestanetriol (rxn03279; gapfilling)
Propionyl-CoA + Chenodeoxyglycocholoyl-CoA => CoA + 3alpha,7alpha-Dihydroxy-5beta-24-oxocholestanoyl-CoA (rxn03288; gapfilling)
NADPH + O2 + H+ + 17alpha,21-Dihydroxypregnenolone => H2O + NADP + 11beta,17alpha,21-Trihydroxypregnenolone (rxn03318; gapfilling)
NADPH + O2 + H+ + 20alpha-Hydroxycholesterol => H2O + NADP + 20alpha,22beta-Dihydroxycholesterol (rxn03321; gapfilling)
NADPH + O2 + H+ + 22beta-Hydroxycholesterol => H2O + NADP + 20alpha,22beta-Dihydroxycholesterol (rxn03322; gapfilling)
S + Hercynine <=> Ergothioneine (rxn03332; gapfilling)
O2 + Quinoline-3,4-diol => CO + Formylanthranilate (rxn03364; conditional)
H2O + Selenocystathionine <=> NH3 + 2-Oxobutyrate + Selenocysteine (rxn03374; conditional)
H2O + Se-Adenosylselenohomocysteine <=> Adenosine + Selenohomocysteine (rxn03378; conditional)
L-Serine + Selenohomocysteine <=> H2O + Selenocystathionine (rxn03380; conditional)
Selenocysteine + O-Acetylhomoserine <=> Acetate + H+ + Selenocystathionine (rxn03382; conditional)
S-Adenosyl-L-methionine + 2-Hexaprenyl-6-hydroxyphenol <=> S-Adenosyl-homocysteine + H+ + 2-Hexaprenyl-6-methoxyphenol (rxn03389; conditional)
Isochorismate + Succinatesemialdehyde-thiamindiphosphateanion <=> Pyruvate + TPP + SHCHC (rxn03398; gapfilling)
UDP-N-acetylglucosamine + N-acetylmuramoyl-L-alanyl-D-glutamyl-L-lysyl-D-alanyl-D-alanine-diphosphoundecaprenol <=> UDP + Undecaprenyl-diphospho-N-acetylmuramoyl-(N-acetylglucosamine)-L-alanyl-D-glutamyl-L-lysyl-D-alanyl-D-alanine (rxn03405; gapfilling)
PQQH2 + 2-Propyn-1-al <=> Pyrroloquinoline-quinone + NA 1986 (rxn03431; conditional)
D-Glucose + Tyrosol <=> H2O + Salidroside (rxn03444; gapfilling)
Dimethylallyltryptophan <=> H2O + Elymoclavine (rxn03448; gapfilling)
CoA + CO2 + 3-Ketosphingosine <=> L-Serine + H+ + (2E)-Hexadecenoyl-CoA (rxn03457; gapfilling)
CMP-N-acetylneuraminate + GT1a <=> CMP + H+ + GQ1 (rxn03463; conditional)
CMP-N-acetylneuraminate + GT1b <=> CMP + H+ + GQ1 (rxn03464; conditional)
Neu5Ac + GT1b <=> H2O + GQ1 (rxn03465; conditional)
H2O + GT1b <=> Neu5Ac + GD1b (rxn03467; conditional)
2 H2O + 2 H+ + Methylenediurea => CO2 + 2 NH3 + N-(Hydroxymethyl)urea (rxn03505; conditional)
H2O + N-(Aminomethyl)urea <=> NH3 + N-(Hydroxymethyl)urea (rxn03508; conditional)
NADH + O2 + Vanillin => H2O + NAD + Vanillate (rxn03585; conditional)
H2O + 2-Oxohex-trans-4-enoate <=> 4-Hydroxy-2-oxohexanoate (rxn03609; conditional)
NAD + Formaldehyde + Mycothiol <=> NADH + H+ + S-Formylmycothiol (rxn03618; conditional)
O2 + L-Tryptophan => H2O2 + H+ + alpha,beta-Didehydrotryptophan (rxn03627; conditional)
Cytochrome c2+ + Fe+3 <=> Cytochrome c3+ + Fe+2 (rxn03628; conditional)
NADH + O2 + 2 H+ + Myristoyl-CoA => 2 H2O + NAD + (11E)-Tetradecenoyl-CoA (rxn03631; conditional)
NADH + O2 + 2 H+ + Myristoyl-CoA => 2 H2O + NAD + (11Z)-Tetradecenoyl-CoA (rxn03632; conditional)
Phosphate + Lacto-N-biose <=> N-Acetyl-D-glucosamine + D-Galactose 1-phosphate (rxn03634; conditional)
H+ + Glycerol-3-phosphate + ADPglucose <=> ADP + 2-(beta-D-Glucosyl)-sn-glycerol 3-phosphate (rxn03635; conditional)
Propionyl-CoA + 4,8,12-Trimethyltridecanoyl-CoA => CoA + 3-Oxopristanoyl-CoA (rxn03636; conditional)
3 H+ + 3 Malonyl-CoA + Isovaleryl-CoA => 4 CoA + 3 CO2 + 3-Methyl-1-(2,4,6-trihydroxyphenyl)butan-1-one (rxn03637; conditional)
4-Methylaminobutanal <=> H2O + 1-Methylpyrrolinium (rxn03640; gapfilling)
NADH + O2 + H+ + 1-Phenylethanol => 2 H2O + NAD + Acetophenone (rxn03726; gapfilling)
NAD + L-Glutamine + L-Inositol <=> NADH + H+ + 2-Oxoglutaramate + scyllo-Inosamine (rxn03802; gapfilling)
dTDP-4-oxo-6-deoxy-D-glucose <=> H2O + dTDP-3,4-dioxo-2,6-dideoxy-D-glucose (rxn03807; conditional)
S-Adenosyl-L-methionine + dTDP-4-oxo-2,6-dideoxy-L-glucose <=> S-Adenosyl-homocysteine + H+ + dTDP-4-oxo-3-methyl-2,6-dideoxy-beta-L-glucose (rxn03817; gapfilling)
2 H2O + ATP + NAD + CoA + FAD + Melilotate => NADH + PPi + AMP + Acetyl-CoA + 2 H+ + SALC + FADH2 (rxn03826; gapfilling)
H2O + H+ + Biuret => CO2 + NH3 + Urea (rxn03848; conditional)
NADP + 3-Hydroxybutanoyl-CoA <=> NADPH + 2 H+ + Acetoacetyl-CoA (rxn03861; conditional)
CMP-N-acetylneuraminate + beta-D-Galactosyl-1,4-N-acetyl-D-glucosaminyl-glycoprotein <=> CMP + H+ + alpha-N-Acetylneuraminyl-2,6-beta-D-galactosyl-1,4-N-acetyl-D- glucosaminyl-glycoprotein (rxn03862; conditional)
H2O + H+ + Crotonyl-CoA <=> 3-Hydroxybutanoyl-CoA (rxn03874; conditional)
Undecaprenylphosphate + UDP-N-acetylmuramoyl-L-alanyl-D-glutamyl-L-lysyl-D-alanyl-D-alanine <=> UMP + N-acetylmuramoyl-L-alanyl-D-glutamyl-L-lysyl-D-alanyl-D-alanine-diphosphoundecaprenol (rxn03902; gapfilling)
UDP-N-acetyl-D-galactosamine + Trihexosylceramide <=> UDP + Globoside (rxn03905; conditional)
NAD + Isoamyl alcohol <=> NADH + H+ + 3-Methylbutanal (rxn03955; conditional)
NADP + Isoamyl alcohol <=> NADPH + H+ + 3-Methylbutanal (rxn03956; conditional)
O2 + Adenosine => H2O2 + 5'-Dehydroadenosine (rxn03966; conditional)
NADP + Reduced riboflavin <=> NADPH + 2 H+ + Riboflavin (rxn03976; conditional)
  requires: NAD(P)H-flavin reductase (EC 1.5.1.41) (EC 1.16.1.3)
NADP + Acetoacetate + CoM => NADPH + CO2 + 2-Oxopropyl-CoM (rxn03979; conditional)
O2 + 2-Oxoglutarate + Phytanoyl-CoA => CO2 + Succinate + 2-Hydroxyphytanoyl-CoA (rxn03988; conditional)
NADPH + O2 + H+ + Quinine => H2O + NADP + 3-Hydroxyquinine (rxn03992; conditional)
NADH + O2 + H+ + Propene => H2O + NAD + (R)-1,2-Epoxypropane (rxn03994; conditional)
NADH + O2 + H+ + Propene => H2O + NAD + (S)-1,2-Epoxypropane (rxn03995; conditional)
NADH + O2 + H+ + 4beta-Hydroxymethyl-4alpha-methyl-5alpha-cholest-7-en-3beta-ol => 2 H2O + NAD + 3beta-Hydroxy-4beta-methyl-5alpha-cholest-7-ene-4alpha-carbaldehyde (rxn03998; conditional)
2 H2O + ATP + CO2 + Acetone => 2 Phosphate + AMP + 4 H+ + Acetoacetate (rxn04000; conditional)
NADPH + O2 + H+ + 4beta-Hydroxymethyl-4alpha-methyl-5alpha-cholest-7-en-3beta-ol => 2 H2O + NADP + 3beta-Hydroxy-4beta-methyl-5alpha-cholest-7-ene-4alpha-carbaldehyde (rxn04002; conditional)
NADPH + O2 + 3beta-Hydroxy-4beta-methyl-5alpha-cholest-7-ene-4alpha-carbaldehyde => H2O + NADP + 3beta-Hydroxy-4beta-methyl-5alpha-cholest-7-ene-4alpha-carboxylate (rxn04003; conditional)
2 GSH + H+ + Methylarsonate <=> H2O + Oxidized glutathione + Methylarsonite (rxn04005; conditional)
S-Adenosyl-L-methionine + Arsenite <=> S-Adenosyl-homocysteine + H+ + Methylarsonate (rxn04009; conditional)
UDP-glucose + Quinol <=> UDP + Ursin (rxn04022; conditional)
O2 + p-hydroxyphenylpyruvate => CO2 + 4-Hydroxymandelate (rxn04029; conditional)
H2O + 5-PP-InsP5 => Phosphate + H+ + Phytate (rxn04030; conditional)
H2O + Maleimide <=> H+ + Maleamate (rxn04032; conditional)
H2O + 2-(beta-D-Glucosyl)-sn-glycerol 3-phosphate => Phosphate + H+ + 2-(beta-D-Glucosyl)-sn-glycerol (rxn04038; conditional)
ATP + Phytate => ADP + 1-Diphosinositol pentakisphosphate (rxn04039; conditional)
ADP + D-Glucose <=> AMP + 2 H+ + D-glucose-6-phosphate (rxn04042; conditional)
ADP + D-fructose-6-phosphate <=> AMP + 2 H+ + D-fructose-1,6-bisphosphate (rxn04043; conditional)
  requires: ADP-dependent glucokinase (EC 2.7.1.147)
ATP + Deoxynucleoside => ADP + Deoxynucleoside 5'-phosphate (rxn04044; conditional)
Oxidized dithiothreitol + 2-Hydroxy-vitamin K <=> Dithiothreitol + Vitamin K1 oxide (rxn04063; conditional)
H2O + O2 + D-Alanine => NH3 + Pyruvate + H2O2 (rxn04092; conditional)
H2O + O2 + Sarcosine => H2O2 + Glyoxalate + Methanamine (rxn04093; conditional)
NADP + L-Serine <=> NADPH + H+ + 2-Aminomalonate semialdehyde (rxn04137; conditional)
H2O + O2 + Methanamine => NH3 + H2O2 + Formaldehyde (rxn04140; conditional)
NADPH + 2 Farnesyldiphosphate => NADP + 2 PPi + H+ + Supraene (rxn04147; conditional)
dTDP-4-oxo-6-deoxy-D-glucose <=> dTDP-3-oxo-6-deoxy-D-glucose (rxn04286; gapfilling)
NADPH + H+ + dTDP-4-oxo-2,6-dideoxy-D-glucose <=> NADP + dTDP-L-olivose (rxn04293; gapfilling)
Soyasapogenol B + beta-Fabatriose <=> H2O + Soyasaponin I (rxn04361; gapfilling)
Acetyl-CoA + H+ + 2 Malonyl-CoA => 3 CoA + 2 CO2 + Triacetate lactone (rxn04368; gapfilling)
3 H+ + 3 Malonyl-CoA + Feruloyl-CoA => 4 CoA + 3 CO2 + Homoeriodictyol (rxn04369; gapfilling)
3 H+ + 3 Malonyl-CoA + Caffeoyl-CoA => 4 CoA + 3 CO2 + Eriodictyol (rxn04370; gapfilling)
S-Adenosyl-L-methionine + Homoprotocatechuate <=> S-Adenosyl-homocysteine + H+ + 3-Methoxy-4-hydroxyphenylacetate (rxn04380; gapfilling)
H+ + 2-Aminomalonate semialdehyde => CO2 + Aminoacetaldehyde (rxn04645; gapfilling)
2-Oxoglutarate + H+ + Isochorismate => CO2 + Pyruvate + SHCHC (rxn04675; gapfilling)
TPP + D-Xylulose5-phosphate <=> Glyceraldehyde3-phosphate + 2-(1,2-Dihydroxyethyl)-TPP (rxn04676; conditional)
Formaldehyde + 2-(1,2-Dihydroxyethyl)-TPP <=> TPP + Glycerone (rxn04677; conditional)
TPP + Sedoheptulose7-phosphate <=> ribose-5-phosphate + 2-(1,2-Dihydroxyethyl)-TPP (rxn04678; conditional)
NADPH + H+ + GDP-4-keto-6-L-deoxygalactose <=> NADP + GDP-L-fucose (rxn04866; conditional)
NADP + 3beta-Hydroxy-4beta-methyl-5alpha-cholest-7-ene-4alpha-carboxylate => NADPH + CO2 + 4alpha-Methyl-5alpha-cholest-7-en-3-one (rxn04947; conditional)
H2O + 2 NADP + dTDP-galactose <=> 2 NADPH + 3 H+ + dTDP-D-galacturonate (rxn04948; conditional)
H2O + NAD + L-Aspartate <=> NADH + NH3 + Oxaloacetate + H+ (rxn04952; conditional)
H2O + NADP + L-Aspartate <=> NADPH + NH3 + Oxaloacetate + H+ (rxn04953; conditional)
O2 + 2-Oxoglutarate + Gibberellin 44 => CO2 + Succinate + H+ + Gibberellin 19 (rxn04965; conditional)
O2 + 2-Oxoglutarate + 2'-Deoxymugineic acid => CO2 + Succinate + Mugineic acid (rxn04966; conditional)
O2 + 2-Oxoglutarate + Mugineic acid => CO2 + Succinate + 3-Epihydroxymugineic acid (rxn04967; conditional)
O2 + 2-Oxoglutarate + 2'-Deoxymugineic acid => CO2 + Succinate + 3-Epihydroxy-2'-deoxymugineic acid (rxn04968; conditional)
NADH + O2 + H+ + Benzoate => NAD + 1,2-Dihydroxycyclohexa-3,5-diene-1-carboxylate (rxn04969; conditional)
NADH + O2 + H+ + Propene => H2O + NAD + 1,2-Epoxypropane (rxn04973; conditional)
NADPH + O2 + H+ + Lithocholate => H2O + NADP + Murideoxycholic acid (rxn04982; conditional)
NADPH + O2 + H+ + Lithocholate => H2O + NADP + Hyodeoxycholate (rxn04985; conditional)
O2 + L-Tryptophan + Tetrahydrobiopterin => 5-Hydroxy-L-tryptophan + 4a-Hydroxytetrahydrobiopterin (rxn04991; conditional)
NADPH + O2 + 2 H+ + Myristoyl-CoA => 2 H2O + NADP + (11E)-Tetradecenoyl-CoA (rxn04994; conditional)
NADPH + O2 + 2 H+ + Myristoyl-CoA => 2 H2O + NADP + (11Z)-Tetradecenoyl-CoA (rxn04995; conditional)
H2O + FAD + H+ + Deoxycholate <=> Cholate + FADH2 (rxn04997; conditional)
S-Adenosyl-L-methionine + Sarcosine <=> S-Adenosyl-homocysteine + H+ + Dimethylglycine (rxn05010; conditional)
S-Adenosyl-L-methionine + Dimethylglycine <=> S-Adenosyl-homocysteine + H+ + BET (rxn05011; conditional)
L-Threonine + Fluoroacetaldehyde <=> Acetaldehyde + 4-Fluoro-L-threonine (rxn05014; conditional)
Acetyl-CoA + 10-Desacetyltaxuyunnanin C => CoA + Taxuyunnanin C (rxn05018; conditional)
H+ + GDP-mannose + Undecaprenylphosphate <=> GDP + D-Mannosyl-1-phosphoundecaprenol (rxn05021; conditional)
Phosphate + TRHL <=> D-Glucose + Glucose-1-phosphate (rxn05026; conditional)
Isopentenyldiphosphate + all trans Decaprenyl diphosphate => PPi + H+ + Bactoprenyl diphosphate (rxn05030; conditional)
  requires: Undecaprenyl diphosphate synthase (EC 2.5.1.31)
2-Oxoglutarate + Nicotianamine <=> L-Glutamate + 3''-Deamino-3''-oxonicotianamine (rxn05037; conditional)
ATP + L-Inositol => ADP + H+ + Inositol 3-phosphate (rxn05038; conditional)
3-phosphoadenylylsulfate + Glycolithocholate <=> Adenosine 3-5-bisphosphate + H+ + Sulfoglycolithocholate (rxn05042; conditional)
3-phosphoadenylylsulfate + Glycochenodeoxycholate <=> Adenosine 3-5-bisphosphate + H+ + Glycochenodeoxycholate 7-sulfate (rxn05043; conditional)
Oxalate + Formyl-CoA <=> Formate + Oxalyl-CoA (rxn05044; conditional)
  requires: Formyl-coenzyme A transferase (EC 2.8.3.16)
H+ + 4-Hydroxyphenylacetate => CO2 + p-Cresol (rxn05061; conditional)
O2 + 2-Oxoglutarate + Flavanone => CO2 + Succinate + Dihydroflavonol (rxn05073; conditional)
UDP-L-rhamnose + Flavanone 7-O-glucoside <=> UDP + Flavanone 7-O-[beta-L-rhamnosyl-(1->2)-beta-D-glucoside] (rxn05078; conditional)
UDP-glucose + Flavonol 3-O-D-glucoside <=> UDP + Flavonol 3-O-beta-D-glucosyl-(1->2)-beta-D-glucoside (rxn05080; conditional)
UDP-glucose + Flavonol 3-O-beta-D-glucosyl-(1->2)-beta-D-glucoside <=> UDP + Flavonol 3-O-beta-D-glucosyl-(1->2)-beta-D-glucosyl-(1->2)-beta-D-glucoside (rxn05081; conditional)
NADP + Sorbitol <=> NADPH + H+ + L-Sorbose (rxn05085; conditional)
O2 + 2-Oxoglutarate + Resivit => H2O + CO2 + Succinate + cis-Dihydroquercetin (rxn05094; conditional)
O2 + 2-Oxoglutarate + Flavanone => H2O + CO2 + Succinate + Flavone (rxn05095; conditional)
O2 + 2-Oxoglutarate + Dihydroflavonol => H2O + CO2 + Succinate + H+ + Flavonol (rxn05096; conditional)
NADPH + O2 + H+ + Flavanone => H2O + NADP + 3'-Hydroxyflavanone (rxn05097; conditional)
NADPH + O2 + H+ + 3'-Hydroxyflavanone => H2O + NADP + 3',5'-Dihydroxyflavanone (rxn05098; conditional)
FAD + L-Aspartate <=> FADH2 + Iminoaspartate (rxn05227; gapfilling)
NADPH + S-Adenosyl-L-methionine + 2dmmq7 <=> NADP + S-Adenosyl-homocysteine + mql7 (rxn05266; gapfilling)
NAD + 1-4-Dihydroxy-2-naphthoate + all-trans-Heptaprenyl diphosphate => NADH + CO2 + PPi + H+ + 2dmmq7 (rxn05267; gapfilling)
14 NADPH + Acetyl-CoA + 20 H+ + 7 Malonyl-CoA => 6 H2O + 14 NADP + 8 CoA + 7 CO2 + Palmitate (rxn05291; gapfilling)
0.884 dATP + 0.6692 dGTP + 0.6684 dCTP + 0.8807 TTP => 3.1023 PPi + DNA (rxn05294; conditional)
  requires: Chromosome partition protein smc AND DNA topoisomerase I (EC 5.99.1.2) AND Helicase loader DnaI AND Single-stranded DNA-binding protein AND Replicative DNA helicase (EC 3.6.1.-) [SA14-24] AND DNA gyrase subunit B (EC 5.99.1.3) AND DNA ligase (EC 6.5.1.2) AND DNA primase DnaG AND DNA polymerase III beta subunit (EC 2.7.7.7) AND DNA polymerase III chi subunit (EC 2.7.7.7) AND DNA primase-like protein AND DNA-binding protein HBsu AND Segregation and condensation protein A AND DNA polymerase III delta subunit (EC 2.7.7.7) AND ATP-dependent DNA helicase UvrD/PcrA AND DNA polymerase III epsilon subunit (EC 2.7.7.7) AND Helicase PriA essential for oriC/DnaA-independent DNA replication AND Topoisomerase IV subunit B (EC 5.99.1.-) AND DNA polymerase III alpha subunit (EC 2.7.7.7) AND DNA polymerase III subunits gamma and tau (EC 2.7.7.7) AND DNA polymerase III theta subunit (EC 2.7.7.7) AND Chromosomal replication initiator protein DnaA AND DNA polymerase III delta prime subunit (EC 2.7.7.7) AND DNA polymerase III psi subunit (EC 2.7.7.7) AND DNA primase (EC 2.7.7.-) AND Segregation and condensation protein B AND ATP-dependent DNA ligase (EC 6.5.1.1) AND DNA polymerase III polC-type (EC 2.7.7.7) AND DNA gyrase subunit A (EC 5.99.1.3) AND DNA polymerase II (EC 2.7.7.7) AND Topoisomerase IV subunit A (EC 5.99.1.-)
0.7706 ATP + 0.9496 GTP + 0.5853 CTP + 0.6331 UTP => 2.9386 PPi + mRNA (rxn05295; conditional)
  requires: Ribonuclease P protein component (EC 3.1.26.5) AND Ribonuclease III (EC 3.1.26.3) AND RNA polymerase sigma factor RpoD AND Two-component sensor kinase SA14-24 AND tRNA nucleotidyltransferase (EC 2.7.7.21) (EC 2.7.7.25) AND DNA-directed RNA polymerase alpha subunit (EC 2.7.7.6) AND DNA-directed RNA polymerase beta subunit (EC 2.7.7.6) AND Transcription termination protein NusA AND tRNA (cytosine34-2'-O-)-methyltransferase (EC 2.1.1.-) AND Two-component response regulator SA14-24 AND tRNA (Guanine37-N1) -methyltransferase (EC 2.1.1.31) AND tRNA (5-methylaminomethyl-2-thiouridylate)-methyltransferase (EC 2.1.1.61)
0.4928 L-Glutamate + 0.7723 Glycine + 0.5051 L-Alanine + 0.6114 L-Lysine + 0.2801 L-Aspartate + 0.3653 L-Arginine + 0.4928 L-Glutamine + 0.4091 L-Serine + 0.2145 L-Methionine + 0.1028 L-Tryptophan + 0.3329 L-Phenylalanine + 0.2097 L-Tyrosine + 0.1073 L-Cysteine + 0.6555 L-Leucine + 0.1546 L-Histidine + 0.3041 L-Proline + 0.2801 L-Asparagine + 0.5807 L-Valine + 0.3526 L-Threonine + 0.5107 L-Isoleucine => Protein (rxn05296; conditional)
  requires: SSU ribosomal protein S13p (S18e) AND LSU ribosomal protein L23p (L23Ae) AND SSU ribosomal protein S19p (S15e) AND Firmicutes ribosomal L7Ae family protein AND SSU ribosomal protein S14p (S29e) AND LSU ribosomal protein L2p (L8e) AND SSU ribosomal protein S2p (SAe) AND Methionyl-tRNA synthetase (EC 6.1.1.10) AND SSU ribosomal protein S12p (S23e) AND Arginyl-tRNA synthetase (EC 6.1.1.19) AND SSU ribosomal protein S6p AND Isoleucyl-tRNA synthetase (EC 6.1.1.5) AND LSU ribosomal protein L28p AND SSU ribosomal protein S11p (S14e) AND LSU ribosomal protein L17p AND LSU ribosomal protein L30p (L7e) AND LSU ribosomal protein L4p (L1e) AND LSU ribosomal protein L25p AND tRNA(Ile)-lysidine synthetase AND LSU ribosomal protein L1p (L10Ae) AND SSU ribosomal protein S17p (S11e) AND LSU ribosomal protein L35p AND LSU ribosomal protein L34p AND LSU ribosomal protein L36p AND LSU ribosomal protein L13p (L13Ae) AND LSU ribosomal protein L33p AND Aspartyl-tRNA synthetase (EC 6.1.1.12) AND SSU ribosomal protein S20p AND Valyl-tRNA synthetase (EC 6.1.1.9) AND Prolyl-tRNA synthetase (EC 6.1.1.15) AND SSU ribosomal protein S21p AND Glycyl-tRNA synthetase alpha chain (EC 6.1.1.14) AND LSU ribosomal protein L22p (L17e) AND LSU ribosomal protein L7/L12 (P1/P2) AND Leucyl-tRNA synthetase (EC 6.1.1.4) AND LSU ribosomal protein L7p/L12p (P1/P2) AND Histidyl-tRNA synthetase (EC 6.1.1.21) AND LSU ribosomal protein L3p (L3e) AND LSU ribosomal protein L20p AND Asparaginyl-tRNA synthetase (EC 6.1.1.22) AND tRNA(Ile)-lysidine synthetase (EC 6.3.4.19) AND LSU ribosomal protein L32p AND SSU ribosomal protein S4p (S9e) AND Aspartyl-tRNA(Asn) amidotransferase subunit C (EC 6.3.5.6) AND LSU ribosomal protein L11p (L12e) AND Aspartyl-tRNA(Asn) amidotransferase subunit A (EC 6.3.5.6) AND LSU ribosomal protein L14p (L23e) AND Methionyl-tRNA formyltransferase (EC 2.1.2.9) AND SSU ribosomal protein S10p (S20e) AND LSU ribosomal protein L15p (L27Ae) AND SSU ribosomal protein S16p AND Tryptophanyl-tRNA synthetase (EC 6.1.1.2) AND LSU ribosomal protein L27p AND Cysteinyl-tRNA synthetase (EC 6.1.1.16) AND SSU ribosomal protein S8p (S15Ae) AND Tyrosyl-tRNA synthetase (EC 6.1.1.1) AND LSU ribosomal protein L18p (L5e) AND SSU ribosomal protein S5p (S2e) AND LSU ribosomal protein L16p (L10e) AND SSU ribosomal protein S3p (S3e) AND LSU ribosomal protein L24p (L26e) AND Glycyl-tRNA synthetase beta chain (EC 6.1.1.14) AND Seryl-tRNA synthetase (EC 6.1.1.11) AND SSU ribosomal protein S7p (S5e) AND LSU ribosomal protein L19p AND Lysyl-tRNA synthetase (class II) (EC 6.1.1.6) AND Alanyl-tRNA synthetase (EC 6.1.1.7) AND LSU ribosomal protein L31p AND Phenylalanyl-tRNA synthetase beta chain (EC 6.1.1.20) AND Threonyl-tRNA synthetase (EC 6.1.1.3) AND LSU ribosomal protein L29p (L35e) AND Aspartyl-tRNA(Asn) amidotransferase subunit B (EC 6.3.5.6) AND SSU ribosomal protein S15p (S13e) AND LSU ribosomal protein L10p (P0) AND Glutamyl-tRNA synthetase (EC 6.1.1.17) AND SSU ribosomal protein S18p AND Phenylalanyl-tRNA synthetase alpha chain (EC 6.1.1.20) AND LSU ribosomal protein L5p (L11e) AND LSU ribosomal protein L21p AND SSU ribosomal protein S9p (S16e) AND LSU ribosomal protein L6p (L9e) AND LSU ribosomal protein L9p
Acetyl-CoA + carboxybiotin <=> Malonyl-CoA + BIOT (rxn05321; gapfilling)
Glycerol-3-phosphate + Menaquinone 7 <=> Glycerone-phosphate + mql7 (rxn05739; gapfilling)
12 NADPH + Acetyl-CoA + 17 H+ + 6 Malonyl-CoA => 5 H2O + 12 NADP + 7 CoA + 6 CO2 + Myristic acid (rxn05744; gapfilling)
NADH + H+ + Menaquinone 7 <=> NAD + mql7 (rxn05747; gapfilling)
2 H+ [extracellular] + FADH2 [cytosol] + Menaquinone 7 [cytosol] <=> FAD [cytosol] + 3 H+ [cytosol] + mql7 [cytosol] (rxn05749; gapfilling)
2 H+ + 2 Reducedferredoxin <=> 2 Oxidizedferredoxin + H2 (rxn05759; conditional)
  requires: (Periplasmic [FeFe] hydrogenase small subunit (EC 1.12.7.2) AND [FeFe] hydrogenase, cytoplasmic, one subunit form (EC 1.12.7.2) AND Periplasmic [FeFe] hydrogenase large subunit (EC 1.12.7.2)) OR (Periplasmic [Fe] hydrogenase small subunit (EC 1.12.7.2) AND Periplasmic [Fe] hydrogenase large subunit (EC 1.12.7.2) AND Membrane bound hydrogenase, NiFe-hydrogenase large subunit MbhL (EC 1.12.7.2) AND [Fe] hydrogenase, cytoplasmic, one subunit form (EC 1.12.7.2)) OR (Energy-conserving hydrogenase (ferredoxin), subunit D AND Energy-conserving hydrogenase (ferredoxin), subunit A AND Energy-conserving hydrogenase (ferredoxin), subunit F AND Energy-conserving hydrogenase (ferredoxin), subunit B AND Energy-conserving hydrogenase (ferredoxin), subunit C AND Energy-conserving hydrogenase (ferredoxin), subunit E) OR Membrane bound hydrogenase, NiFe-hydrogenase small subunit MbJ OR Membrane bound hydrogenase, NiFe-hydrogenase MbhK